Glycolate biosynthesis in Shigella dysenteriae serotype 1 (strain Sd197)

Class: Organic acid metabolism

Sub-pathway: glycolate from 2-phosphoglycolate
Step 1 of 1: Phosphoglycolate phosphatase, gene SDY_3694, UniProt Q32AJ7, EC 3.1.3.18
  2-phosphoglycolate + H2O = glycolate + phosphate [RHEA:14369]
  Cofactors: Mg(2+), chloride
  Evidence for the pathway: by sequence model
